ModelSEED model template for fungi. Each reaction is followed by the functional roles that bring it into a model.

NADPH + O2 + L-Tyrosine <=> H2O + NADP + N-Hydroxy-L-tyrosine (rxn00523; conditional)
NADPH + O2 + H+ + N-Hydroxy-L-tyrosine <=> H2O + NADP + N,N-Dihydroxy-L-tyrosine (rxn03082; conditional)
H+ + N,N-Dihydroxy-L-tyrosine <=> H2O + CO2 + (Z)-4-Hydroxyphenylacetaldehyde-oxime (rxn04971; conditional)
NADPH + O2 + H+ + (Z)-4-Hydroxyphenylacetaldehyde-oxime <=> 2 H2O + NADP + (S)-4-Hydroxymandelonitrile (rxn03993; conditional)
(S)-4-Hydroxymandelonitrile <=> HCN + p-Hydroxybenzaldehyde (rxn01935; conditional)
  requires: hydroxymandelonitrile lyase (EC 4.1.2.11)
Formamide <=> H2O + HCN (rxn01023; conditional)
L-Asparagine <=> H2O + L-3-Cyanoalanine (rxn00937; conditional)
2 H2O + L-3-Cyanoalanine <=> NH3 + L-Aspartate (rxn00343; conditional)
H2O + (R)-Prunasin <=> D-Glucose + Mandelonitrile (rxn01860; conditional)
Mandelonitrile <=> HCN + Benzaldehyde (rxn01296; conditional)
NH3 + Acetaldehyde + HCN <=> H2O + H+ + alpha-Aminopropiononitrile (rxn01024; gapfilling)
2 H2O + H+ + alpha-Aminopropiononitrile <=> NH3 + L-Alanine (rxn09519; gapfilling)
2 H2O + H+ + alpha-Aminopropiononitrile <=> NH3 + Alanine (rxn02525; conditional)
UDP + H+ + Linamarin <=> UDP-glucose + Acetone cyanhydrin (rxn02589; conditional)
Acetone cyanhydrin <=> HCN + Acetone (rxn01131; conditional)
  requires: aliphatic (R)-hydroxynitrile lyase (EC 4.1.2.46)
NH3 + HCN + 4-Oxobutanoate <=> H2O + H+ + 4-Amino-4-cyanobutanoic acid (rxn01206; gapfilling)
2 H2O + H+ + 4-Amino-4-cyanobutanoic acid <=> NH3 + L-Glutamate (rxn01377; conditional)
L-Glutamate + L-3-Cyanoalanine <=> H2O + gamma-Glutamyl-beta-cyanoalanine (rxn02791; conditional)
  requires: Gamma-glutamyltranspeptidase (EC 2.3.2.2)
(Z)-Phenylacetaldehyde oxime <=> H2O + Benzyl cyanide (rxn07454; conditional)
D-Glucose + (R)-Prunasin <=> H2O + (R)-Amygdalin (rxn02139; conditional)
L-Cysteine + HCN <=> H+ + H2S + L-3-Cyanoalanine (rxn02516; conditional)
H+ + L-3-Cyanoalanine <=> CO2 + 3-Aminopropiononitrile (rxn04465; conditional)
L-Glutamate + 3-Aminopropiononitrile <=> H2O + gamma-Glutamyl-3-aminopropiononitrile (rxn14123; conditional)
UDP-glucose + (S)-4-Hydroxymandelonitrile <=> UDP + H+ + Dhurrin (rxn02991; conditional)
  requires: cyanohydrin beta-glucosyltransferase (EC 2.4.1.85)

These steps belong to the pathway Cyanoamino acid metabolism.